Glycerophospholipid metabolism in Erwinia tasmaniensis (strain DSM 17950 / CFBP 7177 / CIP 109463 / NCPPB 4357 / Et1/99)

Class: Membrane lipid metabolism

Member: Glycerol-3-phosphate dehydrogenase [NAD(P)+], gene gpsA (ETA_00910), UniProt B2VL53, EC 1.1.1.94
  dihydroxyacetone phosphate + NADH + H(+) => sn-glycerol 3-phosphate + NAD(+) [RHEA:11092]
  dihydroxyacetone phosphate + NADPH + H(+) => sn-glycerol 3-phosphate + NADP(+) [RHEA:11096]
  Location: Cytoplasm
  Evidence for the pathway: by sequence model
